Neuroinflammatory Mechanisms of Connective Tissue Fibrosis: Targeting Neurogenic and Mast Cell Contributions
Neuroinflammatory Mechanisms of Connective Tissue Fibrosis: Targeting Neurogenic and Mast Cell Contributions. Michael J. Monument, et al. Adv Wound Care (New Rochelle). 2015 Mar 1;4(3):137-151. PMC4352697, Figure 3.

Neuropeptide–mast cell–myofibroblast contributions to post-traumatic elbow fibrosis. Traumatic injury to the elbow initiates connective tissue repair processes mediated by mast cell signaling and myofibroblast differentiation. In at-risk patients, this pathway escapes normal regulatory control; excessive SP secretion from terminal nerve endings in the joint and periarticular connective tissue results in persistent mast cell stimulation, propagating the inflammatory cascade of myofibroblast-mediated connective tissue fibrosis. Over time, excessive collagen deposition results in permanent motion loss and joint dysfunction. Modified with permission from Monument et al. ECM, extracellular matrix. Adapted from figures 1 and 4 in Michael James Monument, David Hart, Andrew Dean Befus, Paul Salo, and Kevin Hildebrand, Posttraumatic elbow contractures: Targeting neuro-inflammatory fibrogenic mechanisms Journal of Orthopaedic Science 2013; 18(6): 869-877. Reprinted by permission. To see this illustration in color, the reader is referred to the web version of this article at www.liebertpub.com/wound

Candidate Homo sapiens genes, from OCR of the figure and alias matching: NGF, PDGFB, PDGFC, FGF19, FGF3, FGF4, FGF7, FGF21, PDGFA, FGF8, FGF5, FGF6, FGF12, FGF13, FGF9, PDGFD, FGF2, FGF16, FGF22, FGF23, FGF18, TGFB1, FGF17, FGF14, FGF10, FGF1, FGF11, FGF20
